Curated chemical-gene interactions, Comparative Toxicogenomics Database
Organism: Homo sapiens

The compound results in increased activity of protein:
- OPRD1, OPRM1 (PMID 26476280)

Interactions in context:
- DPP3 protein results in increased cleavage of the compound (PMID 10873616)
- spinorphin inhibits the reaction [DPP3 protein results in increased cleavage of the compound] (PMID 10873616)
- tynorphin inhibits the reaction [DPP3 protein results in increased cleavage of the compound] (PMID 10873616)

Compound: Enkephalin, Leucine (MeSH D004743)
